MNXR196896: reaction in the MetaNetX namespace

Reaction: 2-Methyl-3-n-amyl-pyrrole + 4-Hydroxy-2,2'-bipyrrole-5-carbaldehyde + ATP = norprodigiosin + H(+) + ADP + phosphate
Mass and charge balanced.
Compounds:
- 2-Methyl-3-n-amyl-pyrrole (MNXM1100880; keggC:C21572), C10H17N, charge 0, SMILES CCCCCC1=C(C)NC=C1
- 4-Hydroxy-2,2'-bipyrrole-5-carbaldehyde (MNXM147386; chebi:182500), C9H8N2O2, charge 0, SMILES O=CC1=C(O)C=C(C2=CC=CN2)N1
- ATP (MNXM3; chebi:30616), C10H12N5O13P3, charge -4, SMILES NC1=NC=NC2=C1N=CN2[C@@H]1O[C@H](COP(=O)([O-])OP(=O)([O-])OP(=O)([O-])[O-])[C@@H](O)[C@H]1O
- norprodigiosin (MNXM1368289; seedM:cpd35409), C19H23N3O, charge 0, SMILES CCCCCC1=C/C(=C/C2NC(C3=CC=CN3)=CC2=O)N=C1C
- H(+) (MNXM1; mnx:PROTON), H, charge 1, SMILES [H+]
- ADP (MNXM40333; chebi:456216), C10H12N5O10P2, charge -3, SMILES NC1=NC=NC2=C1N=CN2[C@@H]1O[C@H](COP(=O)([O-])OP(=O)([O-])[O-])[C@@H](O)[C@H]1O
- phosphate (MNXM9; chebi:43474), HO4P, charge -2, SMILES [H]OP(=O)([O-])[O-]

The same reaction in each source database:
- ModelSEED rxn44714: ATP + 4-hydroxy-2,2'-bipyrrole-5-carbaldehyde + 2-methyl-3-pentyl-1H-pyrrole = ADP + Phosphate + H+ + norprodigiosin
